One subsystem of Irani2015 - Genome-scale metabolic model of P.pastoris N-glycosylation (BioModels BIOMD0000001096), a genome-scale metabolic model of Komagataella pastoris: 28 reactions and 4 genes.

- ATP_C10H16N5O13P3 [cytosol] + H+_H [peroxisome] + ADP_C10H15N5O10P2 [peroxisome] <=> ADP_C10H15N5O10P2 [cytosol] + H+_H [cytosol] + ATP_C10H16N5O13P3 [peroxisome]. Peroxisomal adenine nucleotide transporter, encoded by (PAS_chr4_0347) or (PAS_chr4_0122).
- ATP_C10H16N5O13P3 [cytosol] + H+_H [peroxisome] + AMP_C10H14N5O7P [peroxisome] <=> H+_H [cytosol] + AMP_C10H14N5O7P [cytosol] + ATP_C10H16N5O13P3 [peroxisome]. Peroxisomal adenine nucleotide transporter, encoded by (PAS_chr4_0347) or (PAS_chr4_0122).
- Formaldehyde_CH2O [peroxisome] => Formaldehyde_CH2O [cytosol]. Formaldehyde peroxisomal transport, no gene assigned.
- (S)-Malate_C4H6O5 [peroxisome] + 2-Oxoglutarate_C5H6O5 [cytosol] <=> (S)-Malate_C4H6O5 [cytosol] + 2-Oxoglutarate_C5H6O5 [peroxisome]. (S)-Malate peroxisomal transport, no gene assigned.
- L-Alanine_C3H7NO2 [extracellular] <=> L-Alanine_C3H7NO2 [peroxisome]. Peroxisomal transport of D-Alanine, no gene assigned.
- ATP_C10H16N5O13P3 [cytosol] + Dodecanoyl-CoA_C33H58N7O17P3S [cytosol] => ADP_C10H15N5O10P2 [cytosol] + Orthophosphate_H3O4P [cytosol] + Dodecanoyl-CoA_C33H58N7O17P3S [peroxisome]. peroxisomal transport of dodecanoyl-CoA, encoded by (PAS_chr3_0822) or (PAS_chr2-2_0272).
- ATP_C10H16N5O13P3 [cytosol] + Eicosanoyl-CoA_C41H74N7O17P3S [cytosol] => ADP_C10H15N5O10P2 [cytosol] + Orthophosphate_H3O4P [cytosol] + Eicosanoyl-CoA_C41H74N7O17P3S [peroxisome]. peroxisomal transport of eicosanoyl-CoA, encoded by (PAS_chr3_0822) or (PAS_chr2-2_0272).
- ATP_C10H16N5O13P3 [cytosol] + Docosanoyl-CoA_C43H78N7O17P3S [cytosol] => ADP_C10H15N5O10P2 [cytosol] + Orthophosphate_H3O4P [cytosol] + Docosanoyl-CoA_C43H78N7O17P3S [peroxisome]. peroxisomal transport of docosanoyl-CoA, encoded by (PAS_chr3_0822) or (PAS_chr2-2_0272).
- ATP_C10H16N5O13P3 [cytosol] + Tetracosanoyl-CoA_C45H82N7O17P3S [cytosol] => ADP_C10H15N5O10P2 [cytosol] + Orthophosphate_H3O4P [cytosol] + Tetracosanoyl-CoA_C45H82N7O17P3S [peroxisome]. peroxisomal transport of tetracosanoyl-CoA, encoded by (PAS_chr3_0822) or (PAS_chr2-2_0272).
- ATP_C10H16N5O13P3 [cytosol] + Hexacosanoyl-CoA [cytosol] => ADP_C10H15N5O10P2 [cytosol] + Orthophosphate_H3O4P [cytosol] + Hexacosanoyl-CoA [peroxisome]. peroxisomal transport of tatradecanoyl-CoA, encoded by (PAS_chr3_0822) or (PAS_chr2-2_0272).
- ATP_C10H16N5O13P3 [cytosol] + (9Z)-Octadecenoyl-CoA_C39H68N7O17P3S [cytosol] => ADP_C10H15N5O10P2 [cytosol] + Orthophosphate_H3O4P [cytosol] + (9Z)-Octadecenoyl-CoA_C39H68N7O17P3S [peroxisome]. peroxisomal transport of (9Z)-Octadecenoyl-CoA, encoded by (PAS_chr3_0822) or (PAS_chr2-2_0272).
- ATP_C10H16N5O13P3 [cytosol] + (9Z,12Z)-Octadecadienoyl-CoA_C39H66N7O17P3S [cytosol] => ADP_C10H15N5O10P2 [cytosol] + Orthophosphate_H3O4P [cytosol] + (9Z,12Z)-Octadecadienoyl-CoA_C39H66N7O17P3S [peroxisome]. peroxisomal transport of (9Z,12Z)-Octadecadienoyl-CoA, encoded by (PAS_chr3_0822) or (PAS_chr2-2_0272).
- ATP_C10H16N5O13P3 [cytosol] + (9Z,12Z,15Z)-Octadecatrienoyl-CoA_C39H64N7O17P3S [cytosol] => ADP_C10H15N5O10P2 [cytosol] + Orthophosphate_H3O4P [cytosol] + (9Z,12Z,15Z)-Octadecatrienoyl-CoA_C39H64N7O17P3S [peroxisome]. peroxisomal transport of (9Z,12Z,15Z)-Octadecatrienoyl-CoA, encoded by (PAS_chr3_0822) or (PAS_chr2-2_0272).
- Methanol_CH4O [cytosol] => Methanol_CH4O [peroxisome]. Methanol peroxisomal transport, no gene assigned.
- L-Aspartate_C4H7NO4 [cytosol] + L-Glutamate_C5H9NO4 [peroxisome] <=> L-Glutamate_C5H9NO4 [cytosol] + L-Aspartate_C4H7NO4 [peroxisome]. L-Aspartate peroxisomal transport, no gene assigned.
- Carnitine_C7H16NO3 [cytosol] + O-Acetylcarnitine_C9H17NO4 [peroxisome] <=> O-Acetylcarnitine_C9H17NO4 [cytosol] + Carnitine_C7H16NO3 [peroxisome]. acetylcarnitine/carnitine mitochondrial shuttle, no gene assigned.
- Carnitine_C7H16NO3 [cytosol] + O-Octanoylcarnitine [peroxisome] <=> Carnitine_C7H16NO3 [peroxisome] + O-Octanoylcarnitine [cytosol]. acetylcarnitine/carnitine mitochondrial shuttle, no gene assigned.
- D-Xylulose 5-phosphate_C5H11O8P [cytosol] <=> D-Xylulose 5-phosphate_C5H11O8P [peroxisome]. D-Xylulose 5-phosphate peroxisomal transport, no gene assigned.
- Glycerone_C3H6O3 [peroxisome] <=> Glycerone_C3H6O3 [cytosol]. Glycerone peroxisomal transport, no gene assigned.
- D-Glyceraldehyde 3-phosphate_C3H7O6P [peroxisome] <=> D-Glyceraldehyde 3-phosphate_C3H7O6P [cytosol]. D-Glyceraldehyde 3-phosphate peroxisomal transport, no gene assigned.
- Crotonoyl-CoA_C25H40N7O17P3S [peroxisome] <=> Crotonoyl-CoA_C25H40N7O17P3S [cytosol]. Crotonoyl-CoA peroxisomal transport, no gene assigned.
- Succinate_C4H6O4 [peroxisome] <=> Succinate_C4H6O4 [cytosol]. Succinate peroxisomal transport, no gene assigned.
- Oxygen_O2 [cytosol] <=> Oxygen_O2 [peroxisome]. Oxygen peroxisomal transport, no gene assigned.
- CoA_C21H36N7O16P3S [cytosol] <=> CoA_C21H36N7O16P3S [peroxisome]. CoA peroxisomal transport, no gene assigned.
- Diphosphate_H4O7P2 [peroxisome] <=> Diphosphate_H4O7P2 [cytosol]. Diphosphate peroxisomal transport, no gene assigned.
- ATP_C10H16N5O13P3 [cytosol] + Palmitoyl-CoA_C37H66N7O17P3S [cytosol] => ADP_C10H15N5O10P2 [cytosol] + Orthophosphate_H3O4P [cytosol] + Palmitoyl-CoA_C37H66N7O17P3S [peroxisome]. peroxisomal transport of palmitoyl-CoA, encoded by (PAS_chr3_0822) or (PAS_chr2-2_0272).
- ATP_C10H16N5O13P3 [cytosol] + Stearoyl-CoA_C39H70N7O17P3S [cytosol] => ADP_C10H15N5O10P2 [cytosol] + Stearoyl-CoA_C39H70N7O17P3S [peroxisome] + Orthophosphate_H3O4P [peroxisome]. peroxisomal transport of octadecanoyl-CoA, encoded by (PAS_chr3_0822) or (PAS_chr2-2_0272).
- ATP_C10H16N5O13P3 [cytosol] + Tetradecanoyl-CoA_C35H62N7O17P3S [cytosol] => ADP_C10H15N5O10P2 [cytosol] + Orthophosphate_H3O4P [cytosol] + Tetradecanoyl-CoA_C35H62N7O17P3S [peroxisome]. peroxisomal transport of tatradecanoyl-CoA, encoded by (PAS_chr3_0822) or (PAS_chr2-2_0272).

Subsystem: Peroxisomal transport